Curated chemical-gene interactions, Comparative Toxicogenomics Database
Organism: Mus musculus

The compound binds to protein:
- Sigmar1 (PMID 16797004)

Compound: N-(2-(o-methoxyphenyl)ethyl)-N-ethyl-2-(1-pyrrolidinyl)ethylamine (MeSH C515440)
